# solute carrier family 26 (anion exchange transporter), member 7
KEGG ortholog K13962
Symbol: SLC26A7, SUT2

## Pathways
Gastric acid secretion (map04971)

## Functional classification
KEGG Orthology (KO) > Brite Hierarchies > Protein families: signaling and cellular processes > Transporters
Transporters > Solute carrier family (SLC) > SLC26: Multifunctional anion exchanger

## Genes in model organisms
Homo sapiens (human): SLC26A7
Mus musculus (house mouse): Slc26a7
Rattus norvegicus (rat): Slc26a7

## Cross-references
GO: 0015106 0015116 0015301 0019531
TC: 2.A.53.2.6

## References
Lohi H et al. Functional characterization of three novel tissue-specific anion exchangers SLC26A7, -A8, and -A9. J Biol Chem 277:14246-54 (2002) doi:10.1074/jbc.M111802200
Xu J et al. Deletion of the chloride transporter slc26a7 causes distal renal tubular acidosis and impairs gastric acid secretion. J Biol Chem 284:29470-9 (2009) doi:10.1074/jbc.M109.044396
